Ferritin, mitochondrial (gene FTMT, UniProt Q8N4E7, HMDBP00470, locus 5q21.3)

Organism: Homo sapiens
EC: 1.16.3.1
Location: Mitochondrion
General function: Involved in oxidoreductase activity
Specific function: Stores iron in a soluble, non-toxic, readily available form. Important for iron homeostasis. Has ferroxidase activity. Iron is taken up in the ferrous form and deposited as ferric hydroxides after oxidation.
Domains: Ferritin (PF00210)

Reactions
reaction R00078 (experimental data)

Associated metabolites
Fe2+; Copper; Oxygen; Water; Hydrogen Ion; Iron

Pathways
Acute Intermittent Porphyria (SMP00344); Congenital Erythropoietic Porphyria (CEP) or Gunther Disease (SMP00345); Hereditary Coproporphyria (HCP) (SMP00342); Mineral absorption (map04978); Porphyria Variegata (PV) (SMP00346); Porphyrin and chlorophyll metabolism (map00860); Porphyrin Metabolism (SMP00024)

Gene Ontology
Biological process: positive regulation of cell proliferation; cellular iron ion homeostasis; positive regulation of oxidoreductase activity; positive regulation of lyase activity; iron ion transport; positive regulation of transferase activity
Cellular component: mitochondrion
Function: cation binding; ferric iron binding; ion binding; metal ion binding; binding; catalytic activity; transition metal ion binding; oxidoreductase activity; iron ion binding
Molecular function: ferric iron binding; ferroxidase activity
Process: ion transport; metabolic process; cation transport; homeostatic process; metal ion transport; biological regulation; transition metal ion transport; cellular ion homeostasis; cellular iron ion homeostasis; cellular di-, tri-valent inorganic cation homeostasis; regulation of biological quality; cellular cation homeostasis; iron ion transport; ion homeostasis; transport; establishment of localization; chemical homeostasis; oxidation reduction

References
PMID 15489334, PMID 11323407, PMID 15201052